(5Z,8Z,11Z,14Z)-eicosatetraenoate + O2 = 9R-hydroperoxy(5Z,7E,11Z,14Z)-eicosatetraenoate
Rhea reaction RHEA:41247

Left side:
- (5Z,8Z,11Z,14Z)-eicosatetraenoate [arachidonate]: CHEBI:32395; formula C20H31O2, charge -1; SMILES CCCCC/C=C\C/C=C\C/C=C\C/C=C\CCCC(=O)[O-]
- O2 [dioxygen]: CHEBI:15379; formula O2, charge 0; SMILES O=O
Right side:
- 9R-hydroperoxy(5Z,7E,11Z,14Z)-eicosatetraenoate [9(R)-HPETE(1−)]: CHEBI:77913; formula C20H31O4, charge -1; SMILES CCCCC/C=C\C/C=C\C[C@H](/C=C/C=C\CCCC(=O)[O-])OO
Reaction SMILES (left to right): CCCCC/C=C\C/C=C\C/C=C\C/C=C\CCCC(=O)[O-].O=O>>CCCCC/C=C\C/C=C\C[C@H](/C=C/C=C\CCCC(=O)[O-])OO
Status: approved, chemically balanced.
Specific form of: (5Z,8Z,11Z,14Z)-eicosatetraenoate + O2 = 9-hydroperoxy-(5Z,7E,11Z,14Z)-eicosatetraenoate (RHEA:63288)

Literature: PMID:20921226
